SynGO synapse annotation of tom-1
Organism: Caenorhabditis elegans
Type: Gene Ontology causal activity model
Rationale: tomosyn is a negative regulator of synaptic vesicle docking. in null worms the number of vesicles contacting the membrane is increased. Experimental description: title paper
Gene products: tom-1

Annotated activities:
1. activity of tom-1 [electron microscopy, knockout: PMID 16895441]
   part of: obsolete regulation of synaptic vesicle docking (occurs in GABA-ergic synapse) [PMID 16895441]
2. activity of tom-1 [electron microscopy, knockout: PMID 16895441]
   part of: obsolete regulation of synaptic vesicle docking (occurs in neuromuscular junction) [PMID 16895441]